Organism: Homo sapiens

Receptors in cell-cell communication lists:
1. DSC3 (Desmocollin-3): listed by CellChatDB (via LIANA), CellPhoneDB v5, Cellinker (via LIANA), ConnectomeDB2025, LIANA consensus, NicheNet v2, connectomeDB2020; Adhesion by Desmosome; adhesion-adhesion; plasma membrane ligand; PMID 27298358
2. DSC1 (Desmocollin-1): listed by ConnectomeDB2025, LIANA consensus, NicheNet v1, NicheNet v2, connectomeDB2020; most lists have ligand and receptor the other way round; plasma membrane ligand; predicted; PMID 27298358
3. DSC2 (Desmocollin-2): listed by ConnectomeDB2025, NicheNet v1; most lists have ligand and receptor the other way round; predicted; PMID 27298358
4. ADRB2 (Beta-2 adrenergic receptor): listed by NicheNet v1; predicted
5. BMPR1A (Bone morphogenetic protein receptor type-1A): listed by NicheNet v1; predicted
6. CD44 (CD44 antigen): listed by NicheNet v1; predicted
7. CXCR4 (C-X-C chemokine receptor type 4): listed by NicheNet v1; predicted
8. DAB2 (Disabled homolog 2): listed by NicheNet v1; predicted
9. DDR2 (Discoidin domain-containing receptor 2): listed by NicheNet v1; predicted
10. DLG1 (MAGUK scaffold protein DLG1): listed by NicheNet v1; predicted
11. [this ligand] (Desmoglein-2): listed by ConnectomeDB2025; inferred from the human pair; PMID 21098030
12. EGFR (Epidermal growth factor receptor): listed by NicheNet v1; predicted
13. EPHA2 (Ephrin type-A receptor 2): listed by NicheNet v1; predicted
14. EPHA7 (Ephrin type-A receptor 7): listed by NicheNet v1; predicted
15. EPHB4 (Ephrin type-B receptor 4): listed by NicheNet v1; predicted
16. FAS (Tumor necrosis factor receptor superfamily member 6): listed by NicheNet v1; predicted
17. FZD5 (Frizzled-5): listed by NicheNet v1; predicted
18. FZD6 (Frizzled-6): listed by NicheNet v1; predicted
19. INSR (Insulin receptor): listed by NicheNet v1; predicted
20. ITPR1 (Inositol 1,4,5-trisphosphate-gated calcium channel ITPR1): listed by NicheNet v1; predicted
21. ITPR3 (Inositol 1,4,5-trisphosphate-gated calcium channel ITPR3): listed by NicheNet v1; predicted
22. LIFR (Leukemia inhibitory factor receptor): listed by NicheNet v1; predicted
23. LRP10 (Low-density lipoprotein receptor-related protein 10): listed by NicheNet v1; predicted
24. LRP2 (Low-density lipoprotein receptor-related protein 2): listed by NicheNet v1; predicted
25. LRP6 (Low-density lipoprotein receptor-related protein 6): listed by NicheNet v1; predicted
26. LRP8 (Low-density lipoprotein receptor-related protein 8): listed by NicheNet v1; predicted
27. LSR (Lipolysis-stimulated lipoprotein receptor): listed by NicheNet v1; predicted
28. PCDH7 (Protocadherin-7): listed by NicheNet v1; predicted
29. PDGFRA (Platelet-derived growth factor receptor alpha): listed by NicheNet v1; predicted
30. PTK7 (Inactive tyrosine-protein kinase 7): listed by NicheNet v1; predicted
31. ROR1 (Inactive tyrosine-protein kinase transmembrane receptor ROR1): listed by NicheNet v1; predicted
32. ROR2 (Tyrosine-protein kinase transmembrane receptor ROR2): listed by NicheNet v1; predicted
33. RYK (Inactive tyrosine-protein kinase RYK): listed by NicheNet v1; predicted
34. SEC63 (Translocation protein SEC63 homolog): listed by NicheNet v1; predicted
35. UNC5B (Netrin receptor UNC5B): listed by NicheNet v1; predicted
36. UNC5C (Netrin receptor UNC5C): listed by NicheNet v1; predicted
37. XPR1 (Solute carrier family 53 member 1): listed by NicheNet v1; predicted

Ligand: DSG2
Protein name: Desmoglein-2